Alveolar collapse leads to Loss of alveolar capillary membrane integrity
Key event relationship 2284, AOP-Wiki
Upstream event: Alveolar collapse
Downstream event: Loss of alveolar capillary membrane integrity

Taxa (evidence): human (moderate), mouse (high), rat (moderate)
Life stages: All life stages (moderate)
Sex: Mixed (high)

Part of:
- Lung surfactant function inhibition leading to decreased lung function (AOP 302)

Description:
Alveolar collapse (KE 1673) (KE upstream) results from high surface tension in the alveoli, particularly at the end of expiration (when the surface area of the alveoli are at their smallest). Alveolar collapse is difficult to measure on the individual level as collapsed alveoli may open with in breath, but then collapse again. The opening and closing of the alveoli puts stress on the alveolar-capillary membrane that is enhanced in case of additional high surface tension, resulting in loss of integrity between the blood and the air in the lungs (KE 1498) KEdownstream).